A KEGG ortholog group

Functional classification
- KEGG Orthology (KO) > Not Included in Pathway or Brite > Unclassified: metabolism > Enzymes with EC numbers
- Enzymes > 1. Oxidoreductases > 1.11  Acting on a peroxide as acceptor > 1.11.1  Peroxidases > 1.11.1.5  cytochrome-c peroxidase

The ortholog described above: cytochrome c peroxidase
KEGG ortholog K00428
EC: 1.11.1.5

Genes in model organisms
- Saccharomyces cerevisiae (budding yeast): CCP1
- Escherichia coli K-12 MG1655: ccp
- Pseudomonas aeruginosa PAO1: ccpR

Cross-references
- COG: COG1858
- GO: 0004130

References
- Kaput J et al. Nucleotide sequence of the yeast nuclear gene for cytochrome c peroxidase precursor. Functional implications of the pre sequence for protein transport into mitochondria. J Biol Chem 257:15054-8 (1982) PMID:6294090
- Ridout CJ et al. Nucleotide sequence encoding the di-haem cytochrome c551 peroxidase from Pseudomonas aeruginosa. FEBS Lett 365:152-4 (1995) PMID:7781769
